Gluconeogenesis in Helicobacter hepaticus (strain ATCC 51449 / 3B1)

Class: Carbohydrate biosynthesis

Member: Fructose-1,6-bisphosphatase class 1, gene fbp (HH_1344), UniProt Q7VGH7, EC 3.1.3.11
  beta-D-fructose 1,6-bisphosphate + H2O = beta-D-fructose 6-phosphate + phosphate [RHEA:11064]
  Cofactors: Mg(2+)
  Location: Cytoplasm
  Evidence for the pathway: by sequence model
Member: Triosephosphate isomerase, gene tpiA (HH_1315), UniProt Q7VGK6, EC 5.3.1.1
  D-glyceraldehyde 3-phosphate = dihydroxyacetone phosphate [RHEA:18585]
  Location: Cytoplasm
  Function: Involved in the gluconeogenesis. Catalyzes stereospecifically the conversion of dihydroxyacetone phosphate (DHAP) to D-glyceraldehyde-3-phosphate (G3P).
  Evidence for the pathway: by sequence model
